Candidate Homo sapiens genes, from OCR of the figure and alias matching: MAP3K14, NFKB1, IKBKG, IKBKB, TMEM37, CA1, DUSP1, PRKACA, MAPT, PRKCD, STMN1, DUSP7, PRKCG, RASGRF2, DUSP4, DUSP10, RASGRP4, NTRK1, PRKCZ, RASGRP1, PRKCH, RPS6KA3, MAPK1, BRAF, KRAS, ELK1, MAPK3, EGF, GRB2, SOS2, SRF, FOS, RAF1, MAP2K2, PPP3CC, PPP3CA, MRAS, NF1, FGF4, MOS, MYC, PDGFB, PDGFRB, PPP3CB, PPP3R1, GNA12, PPP3R2, FLNA, HSPA1A, CRKL, UNK, MAP4K3, MAP3K1, MAP2K4, MAP4K4, JUN, MAPK10, MAP4K1, MAP3K11, MAP2K7, CDC42, MAPK9, PAK2, ATF2, CASP6, PPM1A, CASP2, MAP3K13, AKT1, AKT2, AKT3, STK3, MAP3K12, CASP7, CASP9, CASP3, CASP1, TNF, TRAF2, GCK, MAPK13, MAPK12, MAPK14, DDIT3, FAS, DAXX, MAX, TGFB3, TGFB1, TGFB2, MAP3K7, MEF2C, TGFBR2, MAPKAPK2, CD14, HSPB2, TRAF6, HSPB1, MAP3K4, ATF4, TAOK2, NLK, MAPK7

Caption: MAPK signalling pathway with unstable and stable (copy number and expression) genes represented. The genes in the pathway are annotated as indicated in the figure. The preponderance of genes at the entry point (cell membrane) are either amplified and/or deleted, whereas stable genes are present downstream. This is consistent with abnormal signalling propagated through these downstream gene products. This figure was modified from the WikiPathways entry for MAPK. It used data from GENMAPP as indicated in the methods.
Paper: Structural and genic characterization of stable genomic regions in breast cancer: Relevance to chemotherapy. Nicole I. Park, et al. Mol Oncol. 2012 Jun;6(3):347-359. PMC5528331, Figure 4
Pathway figure: MAPK signalling pathway with unstable and stable (copy number and expression) genes represented
